Organism: Drosophila melanogaster
Source: FlyPhoneDB2

Ligand -> receptor pairs (+ joins subunits):
1. sli -> robo2 (high rank; annotation)
2. sli -> robo1 (high rank; annotation)
3. sli -> Sdc (high rank; annotation)
4. sli -> robo3 (high rank; annotation)

Ligand-side genes: sli (Protein slit)
Receptor genes: Sdc (Syndecan); robo1; robo2; robo3

Signalling family: Slit-Robo signaling pathway